An enzyme

[Reaction]
- Cleavage of Phe1!Val, His5!Leu, His10!Leu, Ala14!Leu, Leu15!Tyr, and Tyr16!Leu of insulin B chain

Name of this enzyme: adamalysin
EC 3.4.24.46
Class: Hydrolases > Acting on peptide bonds (peptidases) > Metalloendopeptidases
Also called: Crotalus adamanteus metalloendopeptidase; proteinase I and II; Crotalus adamanteus venom proteinase II; adamalysin II

[Comment]
- From the venom of the eastern diamondback rattlesnake (Crotalus adamanteus). Two isoenzymes of approx. 24 kDa that inactivate alpha1-proteinase inhibitor by a single cleavage. In peptidase family M12 (astacin family)

[History]
- EC 3.4.24.46 created 1992

[References]
- Kurecki T et al. Purification and some properties of two proteinases from Crotalus adamanteus venom that inactivate human alpha 1-proteinase inhibitor. J Biol Chem 253:8340-5 (1978) PMID:309470
